MNXR123598: RXN1G-6.c

Reaction: 2 mycothiol + H2O2 = mycothione + 2 H2O
Mass and charge balanced.
Compounds:
- mycothiol (MNXM726899; chebi:16768), C17H30N2O12S, charge 0, SMILES CC(=O)N[C@@H](CS)C(=O)N[C@H]1[C@@H](O[C@@H]2[C@H](O)[C@H](O)[C@@H](O)[C@H](O)[C@H]2O)O[C@H](CO)[C@@H](O)[C@@H]1O
- H2O2 (MNXM732620; chebi:16240), H2O2, charge 0, SMILES [H]OO[H]
- mycothione (MNXM732149; chebi:16086), C34H58N4O24S2, charge 0, SMILES CC(=O)N[C@@H](CSSC[C@H](NC(C)=O)C(=O)N[C@H]1[C@@H](O[C@@H]2[C@H](O)[C@H](O)[C@@H](O)[C@H](O)[C@H]2O)O[C@H](CO)[C@@H](O)[C@@H]1O)C(=O)N[C@H]1[C@@H](O[C@@H]2[C@H](O)[C@H](O)[C@@H](O)[C@H](O)[C@H]2O)O[C@H](CO)[C@@H](O)[C@@H]1O
- H2O (WATER; mnx:WATER), H2O, charge 0, SMILES [H]O[H]

The same reaction in each source database:
- MetaCyc RXN1G-6: 2 mycothiol + hydrogen peroxide => mycothione + 2 H2O
- ModelSEED rxn26683 (RXN1G-6.c): H2O2 + 2 Mycothiol = 2 H2O + Mycothione
